surufatinib
Type: synthetic organic, approved drug

Targets:
fibroblast growth factor receptor 1 [FGFR1] (inhibitor, inhibition; pIC50 7.3; human)
kinase insert domain receptor [KDR] (inhibitor, inhibition; pIC50 7.7; human)